Reaction: 2-oxoglutarate + gibberellin A53 + O2 = CO2 + succinate + Gibberellin A97
Mass and charge balanced.

The same reaction in each source database:
- MetaCyc: gibberellin A53 + 2-oxoglutarate + dioxygen => gibberellin A97 + succinate + CO2
- ModelSEED: O2 + 2-Oxoglutarate + Gibberellin A53 = CO2 + Succinate + GA97

Names: RXN-991.c
EC numbers: 1.14.11; 1.14.11.-
Source identifiers: MetaCyc RXN-991, ModelSEED rxn25929
MetaNetX MNXR123072
